Pathway: polypeptide chain elongation
Organism: Brucella canis (strain ATCC 23365 / NCTC 10854 / RM-666)

Class: Protein biosynthesis

Member: Elongation factor P, gene efp (BCAN_A1748), UniProt A9M7K7
  Location: Cytoplasm
  Function: Involved in peptide bond synthesis. Stimulates efficient translation and peptide-bond synthesis on native or reconstituted 70S ribosomes in vitro. Probably functions indirectly by altering the affinity of the ribosome for aminoacyl-tRNA, thus increasing their reactivity as acceptors for peptidyl transferase.
  Evidence for the pathway: by sequence model
